Pathway figure: Optimal conditions to obtain trans -8 and 10 and the control experiments carried out to probe the mechanism of the process; (b) proposed mechanistic pathway for the tricyclisation of 3
Paper: Two-directional synthesis as a tool for diversity-oriented synthesis: Synthesis of alkaloid scaffolds. Kieron M G O’Connell, et al. Beilstein J Org Chem. 2012;8:850-860. PMC3388873, SF4

Caption: (a) Optimal conditions to obtain trans -8 and 10 and the control experiments carried out to probe the mechanism of the process; (b) proposed mechanistic pathway for the tricyclisation of 3.
